Text mining of the figure suggests these Homo sapiens genes: SUMO1, IL6, SOCS3

Caption: Pentoxifylline is able to dampen activation of two major proinflammatory signaling pathways (the NFκB and JAK-STAT) via antagonist effect on adenosine binding with its receptor (A2AAR). Triggering A2AAR causes elevation of intracellular cAMP levels. This leads to increase SUMO-1 activity along with inhibition of the E3 SCF Ub ligase complex, which prevents IκBα ubiquitination and degradation, thereby switching off the NFκB pathway. Moreover, high cAMP levels suppress cytokine-mediated JAK/STAT signaling via induction of the inhibitory protein SOCS3.
Paper: Pentoxifylline as a Potential Adjuvant Therapy for COVID-19: Impeding the Burden of the Cytokine Storm. Wiktoria Feret, et al. J Clin Med. 2021 Nov;10(22):5305. PMC8617922, F1
Pathway figure: Pentoxifylline as a Potential Adjuvant Therapy for COVID-19: Impeding the Burden of the Cytokine Storm
